The 2-Hydroxycarboxylate Transporter (2-HCT) Family (TC 2.A.24)

Transporter Classification Database family. Class 2: Electrochemical Potential-driven Transporters; subclass 2.A: Porters (uniporters, symporters, antiporters).

Members of 2-HCT family catalyze citrate or malate uptake with either Na+ or H+ as the cotransported cation or substrate:decarboxylated product antiport (Sobczak and Lolkema, 2005). However, three functionally characterized members, MaeP of Streptococcus bovis, CitP of Leuconostoc mesenteroides and CitW of Klebsiella pneumoniae are malate:lactate, citrate:lactate and citrate:acetate antiporters, respectively. A single arginyl residue, Arg-425 on the inner side of TMSII in CitP, binds one of the carboxylates in a dicarboxylate substrate but does not bind the carboxylate in a monocarboxylate substrate (Bandell and Lolkema, 2000). This shows that the C-terminal domain is involved in substrate binding. CitW of K. pneumoniae transports [H+ · citrate]-2 in exchange for the product of citrate fermentation, acetate, and is expressed only under anoxic conditions (Kästner et al., 2002).

The proteins of the 2-HCT family have been found in both Gram-negative and Gram-positive bacteria but not in other organisms. However, regions of weak sequence similarity are observed in an archaeal protein (gi 7518744) which proves to be a member of the DMT superfamily (most like the protein of TC #2.A.7.3.5). 2-HCT family members contain about 450 amino acyl residues and possess 10-12 putative transmembrane helical spanners. An eleven TMS topology has been experimentally documented for the Klebsiella pneumoniae CitS protein. These proteins contain two repeat units of 5 TMSs with membrane-inserted loop (pore-loop structure) between TMSs 10 and 11, and possibly one between TMSs 5 and 6. These regions, which enter the membrane from opposite sides of the membrane, may line the channel and influence substrate binding (Sobczak and Lolkema, 2004).

Dobrowolski and Lolkema (2009) have pointed to structural and mechanistic similarities between the ESS (TC #2.A.27) and 2-HCT (TC #2.A.24) transporters, as well as the two domain structure of the transporters and the presence and functional importance of the reentrant loops present in both domains. They propose that the conserved GGXG motifs are at the vertex of the reentrant loops.

The generalized transport reactions for the members of this family are:

Di- or tricarboxylate (out) + n[H+ or Na+] (out) → Di- or tricarboxylate (in) + n[H+ or Na+] (in)

Di- or Tricarboxylate (out) + Mono- or dicarboxylate (in) → Di- or Tricarboxylate (in) + Mono- or dicarboxylate (out)